A KEGG module

[Reaction steps]
(1) L-Aspartate => 4-Phospho-L-aspartate. ATP + L-Aspartate <=> ADP + 4-Phospho-L-aspartate (R00480, EC 2.7.2.4); catalysed by aspartate kinase (lysC, K00928). Genes: budding yeast HOM3; Arabidopsis AK3, AK-LYS1, CARAB-AK-LYS; E. coli lysC.
(2) 4-Phospho-L-aspartate => L-Aspartate 4-semialdehyde. L-Aspartate 4-semialdehyde + Orthophosphate + NADP+ <=> 4-Phospho-L-aspartate + NADPH + H+ (R02291, EC 1.2.1.11); catalysed by aspartate-semialdehyde dehydrogenase (asd, K00133). Genes: budding yeast HOM2; Arabidopsis AT1G14810; E. coli asd.
(3) L-Aspartate 4-semialdehyde => L-2,4-Diaminobutanoate. L-Glutamate + L-Aspartate 4-semialdehyde <=> 2-Oxoglutarate + L-2,4-Diaminobutanoate (R06977, EC 2.6.1.76); catalysed by diaminobutyrate-2-oxoglutarate transaminase (ectB, dat, K00836).
(4) L-2,4-Diaminobutanoate => N(gamma)-Acetyldiaminobutyrate. L-2,4-Diaminobutanoate + Acetyl-CoA <=> N(gamma)-Acetyldiaminobutyrate + CoA (R06978, EC 2.3.1.178); catalysed by L-2,4-diaminobutyric acid acetyltransferase (ectA, K06718).
(5) N(gamma)-Acetyldiaminobutyrate => Ectoine. N(gamma)-Acetyldiaminobutyrate <=> H2O + Ectoine (R06979, EC 4.2.1.108); catalysed by L-ectoine synthase (ectC, K06720).

[Required orthologs, block by block]
(1) aspartate kinase (lysC, K00928)
(2) aspartate-semialdehyde dehydrogenase (asd, K00133)
(3) diaminobutyrate-2-oxoglutarate transaminase (ectB, dat, K00836)
(4) L-2,4-diaminobutyric acid acetyltransferase (ectA, K06718)
(5) L-ectoine synthase (ectC, K06720)

[Logical definition]
K00928 K00133 K00836 K06718 K06720

[Organisms with the complete set]
  1198 genomes: Bacteria 1183, Archaea 15
  Including Vibrio cholerae O1 El Tor N16961, Vibrio cholerae O1 El Tor FJ147, Vibrio cholerae O1 El Tor MS6, Vibrio cholerae O1 2010EL-1786, Vibrio cholerae O1 2012EL-2176, Vibrio cholerae O1 MJ-1236

The module described above: Ectoine biosynthesis, aspartate => ectoine
KEGG module M00033
Class: Pathway modules > Amino acid metabolism > Serine and threonine metabolism

[Pathways]
  Glycine, serine and threonine metabolism (map00260)
  Metabolic pathways (map01100)
  Microbial metabolism in diverse environments (map01120)
  2-Oxocarboxylic acid metabolism (map01210)
  Biosynthesis of amino acids (map01230)

[Reaction modules]
  RM032  Carboxyl to amino conversion without using protective group
